CBR1-AS1 (Homo sapiens): relations recorded in Comparative Toxicogenomics Database

CBR1-AS1 is affected by sodium arsenite [PMID 34032870].